Relations of Homo sapiens SHC1 in Comparative Toxicogenomics Database, through Pathway Commons
Pathway Commons computed the links between genes from records about chemicals. Many just mean that two genes share a chemical or a treatment in the cited papers.

SHC1 changes the state of AKT1 [PMID 1374684, 1381348, 1652056, 2466336, 2833705, 7543144 and 184 more].
SHC1 controls expression of FTMT [PMID 21616139]; GDF1 [PMID 26537450, 33360347]; SIRT1 [PMID 33360347]; SP1 [PMID 33360347].
SHC1 has its expression controlled by CDKN1A; INS [PMID 28628672]; NOG [PMID 27188386]; SIRT1 [PMID 21778425, 23993977, 24557422, 33360347]; SP1 [PMID 33360347].
SHC1 has its state changed by ADIPOQ [PMID 16024245, 19081562, 23094148]; AKR1C3 [PMID 16024245, 19010312, 20036328, 23094148]; AQP7 [PMID 11972053, 14674888]; AQP9 [PMID 11972053, 14674888, 19341753]; AS3MT [PMID 14674888, 28537708]; BMP15 [PMID 16024245, 22366471, 23094148]; BMP2 [PMID 16024245, 23094148, 23313114]; CGA [PMID 16024245, 19501113, 20378682, 22451503, 23094148]; CGB3 [PMID 8263139, 16024245, 18191855, 19368227, 20130263, 22429990 and 3 more]; CGB5 [PMID 8263139, 16024245, 18191855, 19368227, 20130263, 22429990 and 3 more]; CGB8 [PMID 8263139, 16024245, 18191855, 19368227, 20130263, 22429990 and 3 more]; COMT [PMID 15288375, 16024245, 23094148]; CTSL [PMID 14674888, 23968587]; CYP19A1 [PMID 9435150, 16024245, 16024248, 16030167, 16054388, 16569475 and 5 more]; CYP1A1 [PMID 16024245, 23094148, 31374317]; CYP2C19 [PMID 9714305, 16024245, 23094148]; ESR1 [PMID 1374684, 1381348, 2466336, 2833705, 7543144, 7624799 and 129 more]; ESRRA [PMID 16024245, 20351196, 23094148]; FGF8 [PMID 1374684, 1381348, 2466336, 2833705, 7543144, 7559490 and 132 more]; FGF9 [PMID 1374684, 1381348, 2466336, 2833705, 7543144, 7559490 and 133 more]; FSHB [PMID 8263139, 16024245, 17028438, 18535249, 19081562, 19501113 and 13 more]; GDF9 [PMID 16024245, 22366471, 23094148]; GSTO1 [PMID 14674888, 16930657]; HSD17B1 [PMID 16024245, 16054388, 18855374, 23094148]; HSD17B12 [PMID 16024245, 16166196, 17280614, 17641292, 23094148].
SHC1 has its state changed by HSD17B2 [PMID 16024245, 16054388, 23094148]; HSD17B4 [PMID 16024245, 16054388, 23094148]; HSD17B7 [PMID 16024245, 16054388, 23094148]; IGF1 [PMID 7493944, 8033892, 9852124, 16024245, 17656051, 19081562 and 6 more]; IGF1R [PMID 7493944, 7758431, 8033892, 9852124, 16621671, 16818181 and 2 more]; IGF2 [PMID 7493944, 8033892, 9852124, 16024245, 23094148, 24055520]; LHB [PMID 8263139, 16024245, 19394185, 23094148, 23433069]; NAMPT [PMID 16024245, 23094148, 23315983]; PNP [PMID 12928150, 14674888, 19248796]; PRL [PMID 2943108, 12650681, 16024245, 23094148]; SLCO1B1 [PMID 14674888, 16479312]; SULT1E1 [PMID 16024245, 23094148]; TGFB1 [PMID 16024245, 17673906, 18635743, 23094148]; TNF [PMID 16024245, 16030167, 23094148].
SHC1 is affected by 17beta-estradiol [PMID 16024245, 23094148]; 2,3-dimethoxynaphthalene-1,4-dione [PMID 19031421]; 3-isobutyl-1-methyl-7H-xanthine [PMID 28628672]; 4,4'-sulfonyldiphenol [PMID 28628672, 31945527]; 5-aza-2'-deoxycytidine [PMID 19151715]; Aflatoxin B2 alpha [PMID 30157460]; Arsenic [PMID 35072517]; Arsenic Trioxide [PMID 22521957, 25913414]; Glucose [PMID 21778425, 23993977]; Mercury [PMID 16823088]; N-acetyl-L-cysteine [PMID 33360347]; N-nitrosodimethylamine [PMID 19031421]; Resveratrol [PMID 24557422]; aflatoxin B1 [PMID 20106945, 22100608, 27153756, 30157460]; all-trans-retinoic acid [PMID 33167477]; aluminium oxide [PMID 12209937]; anthra[1,9-cd]pyrazol-6(2H)-one [PMID 21616139, 22020565]; aristolochic acid A [PMID 33212167]; arsenic acid [PMID 14674888]; arsenite(3-) [PMID 14674888]; azoxystrobin [PMID 33512557]; benzene [PMID 33064461]; benzo[a]pyrene [PMID 21632981, 32234424]; benzo[e]pyrene [PMID 30157460]; bisphenol A [PMID 25181051, 30903817].
SHC1 is affected by bortezomib [PMID 20471514, 25913414]; cadmium atom [PMID 14499349]; caffeine [PMID 35688186]; calcium dichloride [PMID 25824407]; carbamazepine [PMID 25979313]; carnosic acid [PMID 24557422]; chloropicrin [PMID 26352163]; cobalt dichloride [PMID 19376846]; copper(II) sulfate [PMID 19549813]; coumarin [PMID 35688186]; crocidolite asbestos [PMID 17331233, 29523930]; cyclosporin A [PMID 20106945, 25562108]; deltamethrin [PMID 28987327]; dexamethasone [PMID 28628672]; diallyl trisulfide [PMID 21616139, 22020565]; dioxygen [PMID 24557422]; disodium selenite [PMID 18175754]; dorsomorphin [PMID 27188386]; doxorubicin [PMID 29803840]; folic acid [PMID 26537450, 33360347]; genistein [PMID 22228119]; hydrogen peroxide [PMID 19902159, 20667496, 21778425, 33360347]; indometacin [PMID 28628672]; ivermectin [PMID 32959892]; magnesium atom [PMID 12209937].
SHC1 is affected by malathion [PMID 32069766]; methapyrilene [PMID 30157460]; methylarsonous acid [PMID 20886546]; methylmercury chloride [PMID 23179753, 26272509, 27188386, 28001369]; microcystin-LR [PMID 27796937]; nickel atom [PMID 24768652, 25583101]; nicotinamide [PMID 21778425, 24557422]; ochratoxin A [PMID 19287073]; p-chloromercuribenzoic acid [PMID 26272509, 27188386]; paracetamol [PMID 21420995, 25704631, 33387578]; phenobarbital [PMID 19159669]; phenylmercury acetate [PMID 26272509, 27188386]; phorbol 13-acetate 12-myristate [PMID 19031421]; selenomethionine [PMID 17222674]; sirtinol [PMID 21778425]; sodium arsenite [PMID 26537450, 29361514, 33360347]; sulindac [PMID 15190207]; suramin [PMID 21778425]; tetrachloroethene [PMID 19031421]; trichostatin A [PMID 21778425, 26272509, 27188386]; valproic acid [PMID 25979313, 28001369, 37505509]; vorinostat [PMID 26272509, 27188386].
SHC1 is in a complex with ESR1 [PMID 14764897]; GRB2 [PMID 7556090, 8112292, 9716598, 11377828, 16621671]; IGF1R [PMID 14764897, 16621671]; SIRT1.